Organism: Homo sapiens
Source: CollecTRI2
Regulator class: candidate transcription cofactor
Content: signed links from curated resources and from text mining of abstracts (ExTRI2); counts in brackets are statements of an increase or a decrease

Activated targets (9):
- CDKN1A (cyclin dependent kinase inhibitor 1A): ExTRI2; PMID 32787434
- FOXD1 (forkhead box D1): ExTRI2; PMID 37840569
- LMNB2 (lamin B2): ExTRI2 (2 up, 0 down); PMID 24672053, 21659336
- PPARG (peroxisome proliferator activated receptor gamma): ExTRI2; PMID 34685544
- RAD51 (RAD51 recombinase): ExTRI2; PMID 25535332, 25733566
- RAVER2 (ribonucleoprotein, PTB binding 2): ExTRI2; PMID 25637521
- SLC22A1 (solute carrier family 22 member 1): ExTRI2; PMID 19139261, 23261988
- SMC2 (structural maintenance of chromosomes 2): ExTRI2; PMID 23166514
- TP53 (tumor protein p53): ExTRI2; PMID 32787434

Repressed targets (9):
- CCND1 (cyclin D1): ExTRI2; PMID 34685544
- DEPTOR (DEP domain containing MTOR interacting protein): ExTRI2; PMID 30692212
- EGR3 (early growth response 3): ExTRI2; PMID 34058264
- GFAP (glial fibrillary acidic protein): ExTRI2 (1 up, 1 down); PMID 28687747
- LIF (LIF interleukin 6 family cytokine): ExTRI2; PMID 33034697
- LIFR (LIF receptor subunit alpha): ExTRI2; PMID 33034697
- RET (ret proto-oncogene): ExTRI2 (0 up, 2 down); PMID 31015297
- RUNX2 (RUNX family transcription factor 2): ExTRI2; PMID 31648392
- TERF1 (telomeric repeat binding factor 1): ExTRI2; PMID 25890711

Targets with no sign in the literature, given a positive sign by the database's default rules (7):
- MTOR (mechanistic target of rapamycin kinase): ExTRI2; PMID 30692212
- BRCA1 (BRCA1 DNA repair associated): ExTRI2; PMID 25535332
- PRKCA (protein kinase C alpha): ExTRI2; PMID 12135703
- CEBPB (CCAAT enhancer binding protein beta): ExTRI2; PMID 36165916
- DCTN6 (dynactin subunit 6): ExTRI2; PMID 34685544
- TERT (telomerase reverse transcriptase): ExTRI2; PMID 29103143
- PLP1 (proteolipid protein 1): ExTRI2; PMID 25637521

Regulator: LMNB1 (lamin B1)
